Relations of Homo sapiens CTAGE8 in Comparative Toxicogenomics Database, through Pathway Commons

CTAGE8 is affected by sodium arsenite [PMID 34032870].